2,5-Diaminopyrimidine nucleoside triphosphate (cpd03519) in ModelSEED biochemistry

formula C9H14N5O14P3, charge -4, mass 510.0; SMILES Nc1nc(N[C@@H]2O[C@H](COP(=O)([O-])OP(=O)([O-])OP(=O)([O-])[O-])[C@@H](O)[C@H]2O)c(N)c(=O)[nH]1; InChIKey CRXOALRUOMUPMC-UMMCILCDSA-J

KEGG C05923

Formed in:
- H2O + Formamidopyrimidine nucleoside triphosphate <=> Formate + H+ + 2,5-Diaminopyrimidine nucleoside triphosphate (rxn03419, EC 3.5.4.16)
Consumed in:
- 2,5-Diaminopyrimidine nucleoside triphosphate => Formate + Formamidopyrimidine nucleoside triphosphate (rxn03420, EC 6.-.-.-)
- 2,5-Diaminopyrimidine nucleoside triphosphate <=> 2,5-Diamino-6-(5'-triphosphoryl-3',4'-trihydroxy-2'-oxopentyl)- amino-4-oxopyrimidine (rxn03421, EC 3.5.4.16)